Phenylpropanoid biosynthesis (SABIO-RK pathway)
Class: Biosynthesis of Other Secondary Metabolites

1. L-Tyrosine <-> NH3 + 4-Coumarate
   phenylalanine ammonia-lyase (EC 4.3.1.24): Arabidopsis thaliana PAL1 (P35510), PAL2 (P45724), PAL4 (Q9SS45); Petroselinum crispum; Rhodotorula glutinis PAL (Q2VMT1)
   tyrosine ammonia-lyase (EC 4.3.1.23): Arabidopsis thaliana PAL1 (P35510); Chondromyces crocatus cmdF (Q0VZ68); Cupriavidus metallidurans Rmet_0231 (Q1LRV9); Rhodobacter capsulatus; Rhodobacter sphaeroides hutH (Q3IWB0); Streptomyces globisporus Q8GMG0
   phenylalanine/tyrosine ammonia-lyase (EC 4.3.1.25): Zea mays PAL1 (Q8VXG7)
2. S-Adenosyl-L-methionine + Caffeoyl-CoA <-> S-Adenosyl-L-homocysteine + Feruloyl-CoA
   tricin synthase (EC 2.1.1.175): Oryza sativa ROMT-17 (Q7F8T6), ROMT-15 (Q9XGP7)
   caffeoyl-CoA O-methyltransferase (EC 2.1.1.104): Triticum aestivum OMT2 (Q38J50)
3. S-Adenosyl-L-methionine + 5-Hydroxyconiferyl alcohol <-> S-Adenosyl-L-homocysteine + Sinapyl alcohol
   caffeate O-methyltransferase (EC 2.1.1.68): Triticum aestivum OMT2 (Q38J50)
4. S-Adenosyl-L-methionine + 5-Hydroxyferuloyl-CoA <-> S-Adenosyl-L-homocysteine + Sinapoyl-CoA
   caffeoyl-CoA O-methyltransferase (EC 2.1.1.104): Triticum aestivum OMT2 (Q38J50)
5. S-Adenosyl-L-methionine + Isoeugenol <-> S-Adenosyl-L-homocysteine + Methylisoeugenol
   (iso)eugenol O-methyltransferase (EC 2.1.1.146): Clarkia breweri IEMT1 (O04385); Ocimum basilicum EOMT1 (Q93WU2)
   caffeate O-methyltransferase (EC 2.1.1.68): Clarkia breweri IEMT1 (O04385), COMT (O23760)
6. S-Adenosyl-L-methionine + Caffeyl alcohol <-> S-Adenosyl-L-homocysteine + Coniferyl alcohol
   caffeate O-methyltransferase (EC 2.1.1.68): Triticum aestivum OMT2 (Q38J50)
7. S-Adenosyl-L-methionine + Eugenol <-> S-Adenosyl-L-homocysteine + Eugenol methyl ether
   (iso)eugenol O-methyltransferase (EC 2.1.1.146): Ocimum basilicum EOMT1 (Q93WU2)
   caffeate O-methyltransferase (EC 2.1.1.68): Clarkia breweri IEMT1 (O04385), COMT (O23760)
8. S-Adenosyl-L-methionine + Caffeate <-> S-Adenosyl-L-homocysteine + Ferulate
   caffeate O-methyltransferase (EC 2.1.1.68): Clarkia breweri IEMT1 (O04385), COMT (O23760); Ocimum basilicum COMT1 (Q9XGW0); Triticum aestivum OMT2 (Q38J50)
   (iso)eugenol O-methyltransferase (EC 2.1.1.146): Clarkia breweri IEMT1 (O04385)
9. S-Adenosyl-L-methionine + 5-Hydroxyferulate <-> S-Adenosyl-L-homocysteine + Sinapate
   tricetin 3',4',5'-O-trimethyltransferase (EC 2.1.1.169): Triticum aestivum OMT2 (Q38J50)
10. S-Adenosyl-L-methionine + Caffeic aldehyde <-> S-Adenosyl-L-homocysteine + Coniferaldehyde
   caffeate O-methyltransferase (EC 2.1.1.68): Triticum aestivum OMT2 (Q38J50)
11. S-Adenosyl-L-methionine + 5-Hydroxyconiferaldehyde <-> S-Adenosyl-L-homocysteine + Sinapoyl aldehyde
   caffeate O-methyltransferase (EC 2.1.1.68): Triticum aestivum OMT2 (Q38J50)
12. S-Adenosyl-L-methionine + Chavicol <-> S-Adenosyl-L-homocysteine + Estragole
   (iso)eugenol O-methyltransferase (EC 2.1.1.146): Ocimum basilicum EOMT1 (Q93WU2), CVOMT1 (Q93WU3)
13. S-Adenosyl-L-methionine + 3,4-Dihydroxy-trans-cinnamate <-> S-Adenosyl-L-homocysteine + Ferulate
14. Caffeoyl-CoA + Quinate <-> Coenzyme A + Chlorogenate
   shikimate O-hydroxycinnamoyltransferase (EC 2.3.1.133): Nicotiana tabacum HST (Q8GSM7)
15. 4-Coumaroyl-CoA + Shikimate <-> Coenzyme A + 4-Coumaroylshikimate
   shikimate O-hydroxycinnamoyltransferase (EC 2.3.1.133): Nicotiana tabacum HST (Q8GSM7)
16. NADP+ + Coenzyme A + Cinnamaldehyde <-> H+ + NADPH + Cinnamoyl-CoA
17. UDPglucose + Coniferyl alcohol <-> UDP + Coniferin
   coniferyl-alcohol glucosyltransferase (EC 2.4.1.111): Arabidopsis thaliana
18. UDPglucose + Scopoletin <-> UDP + Scopolin
19. UDPglucose + 4-Coumaryl alcohol <-> UDP + 4-Hydroxycinnamyl alcohol 4-D-glucoside
20. UDPglucose + 2-Coumarate <-> UDP + trans-beta-D-Glucosyl-2-hydroxycinnamate
   phenol beta-glucosyltransferase (EC 2.4.1.35): Arabidopsis thaliana UGT71C1 (O82381)
21. UDPglucose + Sinapyl alcohol <-> UDP + Syringin
   coniferyl-alcohol glucosyltransferase (EC 2.4.1.111): Arabidopsis thaliana
22. UDP-D-glucose + 4-Coumaryl alcohol <-> UDP + 4-Hydroxycinnamyl alcohol 4-D-glucoside
23. UDP-D-glucose + Sinapyl alcohol <-> UDP + Syringin
24. UDP-D-glucose + Scopoletin <-> UDP + Scopolin
25. UDP-D-glucose + Coniferyl alcohol <-> UDP + Coniferin
26. UDP-D-glucose + 2-Coumarate <-> UDP + trans-beta-D-Glucosyl-2-hydroxycinnamate
27. H2O2 + 2,2'-Azino-bis(3-ethylbenzthiazoline-6-sulfonic acid) <-> 2 H2O + Oxidized 2,2'-azino-bis(3-ethylbenzthiazoline-6-sulfonic acid)
   peroxidase (EC 1.11.1.7): Armoracia rusticana PRXC1A (P00433), PRXC1B (P15232), PRXC1C (P15233), PRXC2 (P17179), PRXC3 (P17180), HRPE5 (P59121), HRPA2 (P80679), HRPN (Q42517); Burkholderia pseudomallei; Euphorbia characias Q6PQF2
   unspecific peroxygenase (EC 1.11.2.1): Agrocybe aegerita APO1 (B9W4V6); Coprinus radians
   Peroxidase (EC 1.11.1): Amycolatopsis sp. dyp2 (K7N5M8)
   versatile peroxidase (EC 1.11.1.16): Bjerkandera adusta; Pleurotus eryngii vpl2 (O94753)
   lignin peroxidase (EC 1.11.1.14): Bjerkandera adusta
   inhibitors (-): Ca2+; Cyanide
28. H+ + NADPH + O2 + 7-Methoxycoumarin <-> H2O + NADP+ + Formaldehyde + Umbelliferone
   unspecific monooxygenase (EC 1.14.14.1): Homo sapiens CYP2A6 (P11509)
29. H+ + NADPH + O2 + 7-Methoxycoumarin <-> H2O + NADP+ + 3-Hydroxy-7-methoxycoumarin
   unspecific monooxygenase (EC 1.14.14.1): Homo sapiens CYP2A6 (P11509)
30. ATP + Coenzyme A + Caffeate <-> Diphosphate + AMP + Caffeoyl-CoA
   4-coumarate---CoA ligase (EC 6.2.1.12): Arabidopsis thaliana 4CL4 (Q9LU36), 4CL2 (Q9S725); Petroselinum crispum
31. Caffeate <-> CO2 + 3,4-Dihydroxystyrene
   carboxy-lyases (EC 4.1.1): Lactobacillus plantarum padA (F9ULL2)
32. NADPH + Coniferyl acetate <-> NADP+ + Acetate + Isoeugenol
   Oxidoreductases (EC 1): Petunia hybrida IGS1 (Q15GI3)
33. NADPH + Coniferyl acetate <-> NADP+ + Acetate + Eugenol
   Oxidoreductases (EC 1): Ocimum basilicum EGS1 (Q15GI4)
34. ATP + Coenzyme A + Cinnamic acid <-> Diphosphate + AMP + Cinnamoyl-CoA
   4-coumarate---CoA ligase (EC 6.2.1.12): Arabidopsis thaliana 4CL2 (Q9S725); Petroselinum crispum
35. L-Phenylalanine <-> NH3 + trans-Cinnamate
   phenylalanine ammonia-lyase (EC 4.3.1.24): Anabaena variabilis; Arabidopsis thaliana PAL1 (P35510), PAL2 (P45724), PAL3 (P45725), PAL4 (Q9SS45); Bambusa oldhamii PAL2 (C0LL35), PAL1 (Q6ST23); Brassica juncea; Fagopyrum esculentum; Glycine max PAL1 (P27991); Gossypium hirsutum G8FRB7; Ipomoea batatas; Nicotiana tabacum LOC107769293 (C6ZIA5), TPA1 (P25872), PALA (P35513), P45733; Nostoc punctiforme Npun_R2068 (B2J528); Petroselinum crispum PAL1 (P24481), PAL3 (P45729); Rhodobacter sphaeroides hutH (Q3IWB0); Rhodotorula glutinis PAL (Q2VMT1); Sinapis alba; Solanum lycopersicum; Solanum tuberosum; Zea mays PAL1 (Q8VXG7)
   phenylalanine/tyrosine ammonia-lyase (EC 4.3.1.25): Zea mays PAL1 (Q8VXG7)
   tyrosine ammonia-lyase (EC 4.3.1.23): Rhodobacter capsulatus; Rhodobacter sphaeroides hutH (Q3IWB0)
   inhibitors (-): (R)-(+)-1-Amino-3',4'-dichlorobenzylphosphonic acid; (R)-1-Amino-2-(4-fluorophenyl)ethylphosphonic acid; 1-Amino-(4-methylnaphthalen-1-yl)methylphosphonic acid; 1-Amino-(naphthalen-2-yl)methylphosphonic acid; 1-Amino-2'-methylbenzylphosphonic acid; 1-Amino-3',4'-dimethylbenzylphosphonic acid; 1-Amino-3'-bromobenzylphosphonic acid; 1-Amino-3'-chlorobenzylphosphonic acid; 1-Amino-3'-nitro-4'-methylbenzylphosphonic acid; 1-Amino-3-phenylpropylphosphonic acid; 1-Amino-4'-ethylbenzylphosphonic acid; 1-Amino-4'-fluorobenzylphosphonic acid; 1-Amino-4-chloro-3-nitrobenzylphosphonic acid; 1-Methyl-2-aminoindane-2-phosphonic acid; 1-Naphthylglycine; 2-Amino-4'-fluorophenylacetic acid; 2-Amino-4-bromoindane-2-phosphonic acid; 2-Amino-4-hydroxyindane-2-phosphonic acid; 2-Aminoindan-2-carboxylic acid; 2-Aminoindane-2-phosphonic acid; 2-Aminomethyl-3-phenyl-propanoic acid; 2-Aminooxyacetic acid; 2-Hydroxycinnamate; 2-Mercaptoethanol; 3-Hydroxycinnamate; 3-Phenylpropiolic acid; 4-Coumarate; Benzoate; Caffeate; Cinnamic acid; Coumarilic acid; D-2-Aminooxy-3-phenylpropanoic acid; D-Phenylalanine; DL-2-Hydroxyphenylalanine; DL-beta-Phenylserine; Glycine; L-2-Aminooxy-3-phenylpropanoic acid; L-Phenyllactate; NH4+; O-Methyl hydroxylamine; Phenylpropanoate; alpha-Methyl-m-tyrosine; trans-trans-Sorbic acid
36. H+ + NADPH + O2 + trans-5-O-(4-Coumaroyl)-D-quinate <-> H2O + NADP+ + trans-5-O-caffeoyl-D-quinate
   Acting on paired donors with incorporation of molecular oxygen (EC 1.14): Arabidopsis thaliana CYP98A3 (O22203)
37. L-Malate + 1-O-Sinapoyl-beta-D-glucose <-> D-Glucose + Sinapoyl-(S)-malate
38. D-Glucose + Sinapoylcholine <-> Choline + 1-O-Sinapoyl-beta-D-glucose
39. H2O + Sinapoylcholine <-> Choline + Sinapate
   sinapine esterase (EC 3.1.1.49): Brassica napus Q3ZFI4
   inhibitors (-): Phenylmethanesulfonyl fluoride
40. 3 Malonyl-CoA + 4-Coumaroyl-CoA <-> 4 Coenzyme A + 4 CO2 + 3,4',5-Trihydroxystilbene
41. 3 Malonyl-CoA + Cinnamoyl-CoA <-> 4 Coenzyme A + 4 CO2 + Pinosylvin
   pinosylvin synthase (EC 2.3.1.146): Pinus sylvestris
42. H+ + NADPH + O2 + 7-Ethoxycoumarin <-> H2O + NADP+ + Acetaldehyde + Umbelliferone
   unspecific monooxygenase (EC 1.14.14.1): Homo sapiens CYP2A6 (P11509); Oryctolagus cuniculus CYP2B4 (P00178), POR (P16435), NCP1 (P16603), ATR1 (Q9SB48), ATR2 (Q9SUM3)
   activators (+): Cytochrome b5; NADPH-cytochrome P450 reductase
43. H+ + NADPH + O2 + 7-Ethoxycoumarin <-> H2O + NADP+ + 3-Hydroxy-7-ethoxycoumarin
   unspecific monooxygenase (EC 1.14.14.1): Homo sapiens CYP2A6 (P11509)
44. 4-Coumarate <-> CO2 + 4-Hydroxystyrene
   carboxy-lyases (EC 4.1.1): Lactobacillus plantarum padA (F9ULL2)
45. O2 + 4-Coumarate <-> H2O + 3,4-Dihydroxy-trans-cinnamate
46. ATP + Coenzyme A + 4-Coumarate <-> Diphosphate + AMP + 4-Coumaroyl-CoA
   4-coumarate---CoA ligase (EC 6.2.1.12): Arabidopsis thaliana 4CL1 (Q42524), 4CL4 (Q9LU36), 4CL2 (Q9S725), 4CL3 (Q9S777); Petroselinum crispum
47. Feruloyl-CoA <-> 5-Hydroxyferuloyl-CoA
48. NADP+ + Sinapyl alcohol <-> H+ + NADPH + Sinapoyl aldehyde
   cinnamyl-alcohol dehydrogenase (EC 1.1.1.195): Arabidopsis thaliana CAD8 (Q02972); Oryza sativa CAD2 (Q6ZHS4); Populus tremuloides Q94G59
   cofactors: Zn2+
49. Sinapyl alcohol <-> Lignin
50. Coniferyl alcohol <-> Lignin
51. NADP+ + Coniferyl alcohol <-> H+ + NADPH + Coniferaldehyde
   cinnamyl-alcohol dehydrogenase (EC 1.1.1.195): Arabidopsis thaliana CAD7 (Q02971); Oryza sativa CAD2 (Q6ZHS4); Populus tremuloides Q94G59
   alcohol dehydrogenase (NADP+) (EC 1.1.1.2): Mycobacterium bovis adhC (P0A4X1)
   cofactors: Zn2+
52. H+ + NADPH + O2 + Coniferyl alcohol <-> H2O + NADP+ + 5-Hydroxyconiferyl alcohol
53. ATP + Coenzyme A + Ferulate <-> Diphosphate + AMP + Feruloyl-CoA
   4-coumarate---CoA ligase (EC 6.2.1.12): Arabidopsis thaliana 4CL1 (Q42524), 4CL4 (Q9LU36), 4CL2 (Q9S725), 4CL3 (Q9S777); Petroselinum crispum
54. Ferulate <-> Scopoletin
55. H+ + NADPH + O2 + Ferulate <-> H2O + NADP+ + 5-Hydroxyferulate
56. ATP + Coenzyme A + Sinapate <-> Diphosphate + AMP + Sinapoyl-CoA
   4-coumarate---CoA ligase (EC 6.2.1.12): Arabidopsis thaliana 4CL4 (Q9LU36)
   Acid--thiol ligases (EC 6.2.1): Arabidopsis thaliana 4CLL4 (P0C5B6)
57. H2O + NADP+ + Coniferaldehyde <-> H+ + NADPH + Ferulate
58. NAD+ + H2O + Coniferaldehyde <-> NADH + H+ + Ferulate
59. NADP+ + Coenzyme A + Coniferaldehyde <-> H+ + NADPH + Feruloyl-CoA
   cinnamoyl-CoA reductase (EC 1.2.1.44): Arabidopsis thaliana CCR1 (Q9S9N9), CCR2 (Q9SAH9)
   inhibitors (-): 3,4-Dimethoxycinnamoyl-N-acetylcysteamine ethoxy phosphine oxide; 4-Coumaroyl-N-acetylcysteamine ethoxy phosphine oxide; 4-Methoxycinnamoyl-N-acetylcysteamine ethoxy phosphine oxide; Feruloyl-N-acetylcysteamine ethoxy phosphine oxide; Sinapoyl-N-acetylcysteamine ethoxy phosphine oxide
60. H+ + NADPH + O2 + Coniferaldehyde <-> H2O + NADP+ + 5-Hydroxyconiferaldehyde
61. NADP+ + Coenzyme A + Sinapoyl aldehyde <-> H+ + NADPH + Sinapoyl-CoA
   cinnamoyl-CoA reductase (EC 1.2.1.44): Arabidopsis thaliana CCR1 (Q9S9N9), CCR2 (Q9SAH9)
   inhibitors (-): 3,4-Dimethoxycinnamoyl-N-acetylcysteamine ethoxy phosphine oxide; 4-Coumaroyl-N-acetylcysteamine ethoxy phosphine oxide; 4-Methoxycinnamoyl-N-acetylcysteamine ethoxy phosphine oxide; Sinapoyl-N-acetylcysteamine ethoxy phosphine oxide
62. H+ + NADPH + O2 + 4-Coumaroylshikimate <-> H2O + NADP+ + 5-O-Caffeoylshikimic acid
   Acting on paired donors with incorporation of molecular oxygen (EC 1.14): Arabidopsis thaliana CYP98A3 (O22203)
63. H2O + Coniferin <-> D-Glucose + Coniferyl alcohol
   beta-glucosidase (EC 3.2.1.21): Arabidopsis thaliana BGLU45 (O80689), BGLU46 (O80690)
64. H2O + 4-Hydroxycinnamyl alcohol 4-D-glucoside <-> D-Glucose + 4-Coumaryl alcohol
   beta-glucosidase (EC 3.2.1.21): Arabidopsis thaliana BGLU45 (O80689), BGLU46 (O80690)
65. trans-beta-D-Glucosyl-2-hydroxycinnamate <-> cis-beta-D-Glucosyl-2-hydroxycinnamate
66. H2O + Syringin <-> D-Glucose + Sinapyl alcohol
   beta-glucosidase (EC 3.2.1.21): Arabidopsis thaliana BGLU45 (O80689), BGLU46 (O80690)
67. H+ + NADPH + O2 + trans-Cinnamate <-> H2O + NADP+ + 2-Hydroxycinnamate
   trans-cinnamate 4-monooxygenase (EC 1.14.14.91): Helianthus tuberosus
68. H+ + NADPH + O2 + trans-Cinnamate <-> H2O + NADP+ + 4-Coumarate
   trans-cinnamate 4-monooxygenase (EC 1.14.14.91): Arabidopsis thaliana CYP73A5 (P92994); Helianthus tuberosus CYP73A1 (Q04468); Sorghum bicolor CPR (C5YJG8)
   inhibitors (-): 1-Hydroxy-2-naphthaldehyde; 1-Hydroxy-2-naphthoate; 1-Methyl-2-naphthoic acid; 1-Naphthalenesulfonic acid; 1-Naphthoic acid; 1-Naphthol-4-sulfonic acid; 2-Acetylnaphthalene; 2-Hydroxy-1-naphthoic acid; 2-Naphthaldehyde; 2-Naphthalenesulfonic acid; 2-Naphthalenethiol; 2-Naphthoic acid; 2-Naphthylamine; 2-Quinolinecarboxylic acid; 3-Hydroxy-2-naphthoic acid; 5-Isoquinolinesulfonic acid; Indole-2-carboxylic acid; Indole-3-acetate; Indole-3-carboxylic acid; Methyl 2-naphthoate; beta-Naphthol
69. H+ + NADPH + O2 + trans-Cinnamate <-> H2O + NADP+ + 2-Coumarate
70. ATP + Coenzyme A + trans-Cinnamate <-> Diphosphate + AMP + Cinnamoyl-CoA
   4-coumarate---CoA ligase (EC 6.2.1.12): Arabidopsis thaliana 4CL1 (Q42524), 4CL2 (Q9S725), 4CL3 (Q9S777)
71. 3,4',5-Trihydroxystilbene <-> 3,5,3',4'-Tetrahydroxystilbene
72. O2 + 3,4-Dihydroxy-trans-cinnamate <-> 3-(2-Carboxyethenyl)-cis,cis-muconate
73. ATP + Coenzyme A + 3,4-Dihydroxy-trans-cinnamate <-> Diphosphate + AMP + Caffeoyl-CoA
   4-coumarate---CoA ligase (EC 6.2.1.12): Arabidopsis thaliana 4CL1 (Q42524), 4CL2 (Q9S725), 4CL3 (Q9S777)
74. 3,4-Dihydroxy-trans-cinnamate <-> CO2 + 3,4-Dihydroxystyrene
75. H+ + NADPH + 5-Hydroxyferuloyl-CoA <-> NADP+ + Coenzyme A + 5-Hydroxyconiferaldehyde
   cinnamoyl-CoA reductase (EC 1.2.1.44): Arabidopsis thaliana
76. ATP + Coenzyme A + 5-Hydroxyferulate <-> Diphosphate + AMP + 5-Hydroxyferuloyl-CoA
   4-coumarate---CoA ligase (EC 6.2.1.12): Petroselinum crispum
77. H+ + NADPH + 5-Hydroxyconiferaldehyde <-> NADP+ + 5-Hydroxyconiferyl alcohol
   cinnamyl-alcohol dehydrogenase (EC 1.1.1.195): Arabidopsis thaliana CAD5 (O49482)
   cofactors: Zn2+
78. NADP+ + 4-Coumaryl alcohol <-> H+ + NADPH + 4-Hydroxycinnamyl aldehyde
   cinnamyl-alcohol dehydrogenase (EC 1.1.1.195): Arabidopsis thaliana CAD4 (P48523), CAD8 (Q02972), CAD2 (Q9SJ25)
   cofactors: Zn2+
79. 4-Coumaryl alcohol <-> Caffeyl alcohol
80. 4-Coumaryl alcohol <-> Lignin
81. H2O + cis-beta-D-Glucosyl-2-hydroxycinnamate <-> D-Glucose + cis-2-Hydroxy cinnamate
82. 4-Hydroxycinnamyl aldehyde <-> Caffeic aldehyde
83. NADP+ + Coenzyme A + 4-Hydroxycinnamyl aldehyde <-> H+ + NADPH + 4-Coumaroyl-CoA
   cinnamoyl-CoA reductase (EC 1.2.1.44): Arabidopsis thaliana CCR1 (Q9S9N9)
84. cis-2-Hydroxy cinnamate <-> H2O + Coumarin
85. H+ + NADPH + Caffeic aldehyde <-> NADP+ + Caffeyl alcohol
   cinnamyl-alcohol dehydrogenase (EC 1.1.1.195): Arabidopsis thaliana CAD5 (O49482), CAD8 (Q02972)
   cofactors: Zn2+
86. NADP+ + Coenzyme A + Caffeic aldehyde <-> H+ + NADPH + Caffeoyl-CoA
   cinnamoyl-CoA reductase (EC 1.2.1.44): Arabidopsis thaliana CCR1 (Q9S9N9), CCR2 (Q9SAH9)
87. H+ + NADPH + O2 + Coumarin <-> H2O + NADP+ + Umbelliferone
   unspecific monooxygenase (EC 1.14.14.1): Homo sapiens CYP2A6 (P11509); Mus musculus Cyp2a5 (P20852)
   inhibitors (-): 2-Coumaranone